Organism: multiple species (generic pathway)

Steps (the source gives no order; links and order are inferred where one step's product is used by another):

Reaction 1: State transition
Inputs: 2-keto-isovalerate + H2O + 10-methyl-THF
Outputs: THF + 2-dehydropantoate
Enzyme or catalyst: 3-methyl-2-oxobutanoate hydroxymethyltransferase
Where:
  3-methyl-2-oxobutanoate hydroxymethyltransferase: family of Aquifex aeolicus VF5 panB; Arabidopsis thaliana KPHMT1, KPHMT2; Bacillus subtilis subsp. subtilis str. 168 panB; Bacteroides thetaiotaomicron VPI-5482 panB; Deinococcus radiodurans R1 = ATCC 13939 = DSM 20539 panB; Gloeobacter violaceus PCC 7421 panB; Leptospira interrogans serovar Lai str. 56601 panB; Neurospora crassa OR74A pan-2; Rhodopirellula baltica SH 1 panB; Saccharomyces cerevisiae S288C ECM31; Schizosaccharomyces pombe 972h- SPAC5H10.09c; Streptomyces coelicolor A3(2) panB; Thermotoga maritima MSB8 panB
Followed by: step 2

Reaction 2: State transition
Inputs: NADPH + 2-dehydropantoate
Outputs: NADP + pantoate
Enzyme or catalyst: 2-Dehydropantoate reductase
Where:
  2-Dehydropantoate reductase: family of Aquifex aeolicus VF5 aq_1727; Bacillus subtilis subsp. subtilis str. 168 panE, ykpB; Leptospira interrogans serovar Lai str. 56601 apbA; Rhodopirellula baltica SH 1 RB3312, apbA; Saccharomyces cerevisiae S288C PAN5, YDL144C; Schizosaccharomyces pombe 972h- SPBPB2B2.09c; Streptomyces coelicolor A3(2) SCO0462, SCO6562
Followed by: step 4

Reaction 3: State transition
Inputs: aspartate
Outputs: CO2 + beta-alanine
Enzyme or catalyst: Aspartate decarboxylase
Where:
  Aspartate decarboxylase: family of Aquifex aeolicus VF5 panD; Bacillus subtilis subsp. subtilis str. 168 panD; Bacteroides thetaiotaomicron VPI-5482 panD, BT_0735; Deinococcus radiodurans R1 = ATCC 13939 = DSM 20539 panD; Gloeobacter violaceus PCC 7421 panD2, panD1; Leptospira interrogans serovar Lai str. 56601 panD; Rhodopirellula baltica SH 1 panD; Streptomyces coelicolor A3(2) panD; Thermotoga maritima MSB8 panD
Followed by: step 4

Reaction 4: State transition
Inputs: ATP + pantoate + beta-alanine
Outputs: AMP + pantothenate + PPi
Enzyme or catalyst: Pantoate-beta-alanine ligase
Where:
  Pantoate-beta-alanine ligase: family of Aquifex aeolicus VF5 panC; Bacillus subtilis subsp. subtilis str. 168 panC; Bacteroides thetaiotaomicron VPI-5482 panC; Deinococcus radiodurans R1 = ATCC 13939 = DSM 20539 panC; Gloeobacter violaceus PCC 7421 panC/cmk; Leptospira interrogans serovar Lai str. 56601 panC; Neurospora crassa OR74A pan-4; Oryza sativa Japonica Group PANC; Rhodopirellula baltica SH 1 panC; Saccharomyces cerevisiae S288C PAN6; Schizosaccharomyces pombe 972h- pan6; Streptomyces coelicolor A3(2) panC; Thermotoga maritima MSB8 panC

Name of the pathway: Pantothenate biosynthesis
PANTHER Pathway P02761

The biosynthesis of the cofactor pantothenate. It is a component of Coenzyme A and functions in acyl group transfer.
Website=www.biocyc.org/Ecoli/Pathways/
Reference: Voet and Voet (textbook) Biochemistry